Organism: Homo sapiens
Source: CollecTRI2
Regulator class: candidate transcription cofactor
Content: signed links from curated resources and from text mining of abstracts (ExTRI2); counts in brackets are statements of an increase or a decrease

Activated targets (4):
- NANOG (Nanog homeobox): ExTRI2; PMID 29437706
- EGF (epidermal growth factor): ExTRI2 (2 up, 0 down); PMID 34445562
- AKT1 (AKT serine/threonine kinase 1): ExTRI2 (2 up, 0 down); PMID 34445562, 24905095
- CFL1 (cofilin 1): ExTRI2; PMID 34630380

Targets with no sign in the literature, given a positive sign by the database's default rules (3):
- RAD51 (RAD51 recombinase): ExTRI2; PMID 28745000
- CREBZF (CREB/ATF bZIP transcription factor): ExTRI2; PMID 29707685
- DMC1 (DNA meiotic recombinase 1): ExTRI2; PMID 28745000

Regulator: SYCP3 (synaptonemal complex protein 3)
